iG2583_1286: Benzoate degradation
Organism: Escherichia coli O55:H7 str. CB9615
1 reaction and 1 gene.

1. 3-oxoadipyl-CoA thiolase (3OXCOAT), EC 2.3.1.16, 2.3.1.174
   CoA + 3-Oxoadipyl-CoA => Acetyl-CoA + Succinyl-CoA  (cytosol)
   Genes: yqeF [G2583_3501]